Signaling pathway mediated by A1(IV)NC1
Signaling Mechanisms of Endogenous Angiogenesis Inhibitors Derived from Type IV Collagen. Akulapalli Sudhakar, et al. Gene Regul Syst Bio. 2007;1:217-226. PMC2759143, F1

Schematic illustration of signaling pathway mediated by α1(IV)NC1. α1(IV)NC1 binds to α1β1 integrin and cross talk with growth factor receptors, and inhibit phosphorylation of FAK. Inhibition of FAK activation leads to inhibition of Raf/MEK/ERK1/2/p38 MAP kinase pathways that leads to inhibition of HIF-1α and VEGF expression which in turn results in inhibition of endothelial cell migration, proliferation and tube formation in proliferating endothelial cells.
